Schematic representation of insulin/Akt/EAAT signaling pathway
Insulin Attenuates Beta-Amyloid-Associated Insulin/Akt/EAAT Signaling Perturbations in Human Astrocytes. Xiaojuan Han, et al. Cell Mol Neurobiol. ;36(6):851-864. PMC5502723, F7

Schematic representation of insulin/Akt/EAAT signaling pathway. a Insulin binding to IR-α induces dimerization and autophosphorylation of IR-β, which subsequently triggers Akt phosphorylation. mTOR is an important downstream target of Akt, and Akt activation can result in increased phosphorylation of mTOR, which then induces EAAT protein synthesis. b Aβ oligomers can destroy the IRs, disrupting expression of the downstream substrates and disturbing glutamate metabolism

Possible Homo sapiens genes, matched automatically to the figure's text: SLC1A3, SLC1A2, MTOR
